Gpr139 (MGI:MGI:2685341)
Organism: Mus musculus
Type: Gene Ontology causal activity model

Annotated activities:
- Gpr139 has G protein-coupled receptor activity; part of G protein-coupled receptor signaling pathway [PMID 16378626]
- Gpr139 has identical protein binding; input Gpr139 [PMID 16378626]
- Gpr139 acts causally upstream of or within phospholipase C-activating G protein-coupled receptor signaling pathway [PMID 16378626]
- Gpr139 acts causally upstream of or within G protein-coupled receptor signaling pathway [PMID 15845401]
- Gpr139 has neuropeptide receptor activity [PMID 16378626]
Other statements:
- Gpr139 (located in plasma membrane) [PMID 16378626]